Reaction: H+ + 3,4-Dihydroxyphenylacetate <-> CO2 + 4-Methylcatechol (SABIO-RK)
MetaNetX Reaction: MNXR131229
Rhea Reaction: 62556 62557 62558 62559
MetaCyc Reaction: RXN-20409

Clostridium difficile: 4-hydroxyphenylacetate decarboxylase (EC 4.1.1.83), hpdB (Q84F16). Source: p-Hydroxyphenylacetate decarboxylase from Clostridium difficile. A novel glycyl radical enzyme catalysing the formation of p-cresol (PMID 11231288).
  - 3,4-Dihydroxyphenylacetate + H+ => 4-Methylcatechol + CO2; cofactor Sodium sulfide; rate law Michaelis-Menten; pH 7.5, 30 °C; concentration(3,4-Dihydroxyphenylacetate) 0.0005 to 0.005 M, Km(3,4-Dihydroxyphenylacetate) 0.0005 M, concentration(unknown compound) 40 to 80 mg/ml, concentration(Sodium sulfide) 0.001 M
Clostridium difficile: 4-hydroxyphenylacetate decarboxylase (EC 4.1.1.83), hpdB (Q84F16), hpdC (Q84F15). Source: 4-Hydroxyphenylacetate decarboxylases: properties of a novel subclass of glycyl radical enzyme systems (PMID 16878993).
  - H+ + 3,4-Dihydroxyphenylacetate => CO2 + 4-Methylcatechol; rate law Michaelis-Menten; recombinant; pH 7.5, 30 °C; concentration(3,4-Dihydroxyphenylacetate) 0 to 0.025 M, Km(3,4-Dihydroxyphenylacetate) 0.00041 ± 5.2e-05 M, kcat/Km(3,4-Dihydroxyphenylacetate) 1.59e+05 M^-1 s^-1, Vmax 0.000147 ± 5.667e-06 katal g^-1, kcat 65 s^-1
Clostridium scatologenes: 4-hydroxyphenylacetate decarboxylase (EC 4.1.1.83), csdB (Q38HX4), csdC (Q38HX3). Source: 4-Hydroxyphenylacetate decarboxylases: properties of a novel subclass of glycyl radical enzyme systems (PMID 16878993).
  - H+ + 3,4-Dihydroxyphenylacetate => CO2 + 4-Methylcatechol; rate law Michaelis-Menten; recombinant; pH 7.5, 30 °C; Km(3,4-Dihydroxyphenylacetate) 0.000388 ± 2.8e-05 M, concentration(3,4-Dihydroxyphenylacetate) 0 to 0.025 M, kcat 67 s^-1, kcat/Km(3,4-Dihydroxyphenylacetate) 1.73e+05 M^-1 s^-1, Vmax 0.000152 ± 7.167e-06 katal g^-1